Pathway figure: Novel class of inhibitors that target SRSF10 and promote p53-mediated cytotoxicity on human colorectal cancer cells
Paper: A novel class of inhibitors that target SRSF10 and promote p53-mediated cytotoxicity on human colorectal cancer cells. Muhammad Sohail, et al. NAR Cancer. 2021 Jun;3(2):zcab019. PMC8210162, F11
Candidate Homo sapiens genes, from OCR of the figure and alias matching: TRIM28, SRSF10, MDM4, MDM2

Caption: Proposed model of action for GPS167. The diagram illustrates the possible pathways through which GPS167 promotes stabilization, production and activation of p53. The model is based on GPS167-mediated alternative splicing shifts and the noted increased and potentially sequestering interaction of SRSF10 on TRIM28, which is known to interact with MDM2 to downregulate p53. GPS167 also increases the level of DNA damage, possibly by affecting the impact of SRSF10 on the alternative splicing of transcripts encoding components of the DNA repair and cell-cycle machinery (). This pathway may activate p53 to promote apoptosis.
